Pathway figure: Therapeutic Potential of Marine Peptides in Prostate Cancer: Mechanistic Insights
Paper: Therapeutic Potential of Marine Peptides in Prostate Cancer: Mechanistic Insights. Salman Ahmed, et al. Mar Drugs. 2022 Aug;20(8):466. PMC9330892, F3
Text mining of the figure suggests these Homo sapiens genes: DIABLO, BCL2, XIAP, BAX

Caption: Schematic representation of intracellular apoptosis pathway.
